A compound

## Properties
  Formula: C8H6N2
  Exact mass: 130.0531
  Mol weight: 130.15

## Classification
  Pesticides > Pesticides > Fungicides > Others

The compound described above: Quinoxaline
KEGG compound C18575

## Cross-references
  CAS: 91-19-0
  PubChem: 124489249
  ChEBI: 36616
